Pentose phosphate pathway in Bacillus cytotoxicus (strain DSM 22905 / CIP 110041 / 391-98 / NVH 391-98)

Class: Carbohydrate degradation

Sub-pathway: D-glyceraldehyde 3-phosphate and beta-D-fructose 6-phosphate from D-ribose 5-phosphate and D-xylulose 5-phosphate (non-oxidative stage)
Step 2 of 3: Transaldolase, gene tal (Bcer98_0565), UniProt A7GLA6, EC 2.2.1.2
  D-sedoheptulose 7-phosphate + D-glyceraldehyde 3-phosphate = D-erythrose 4-phosphate + beta-D-fructose 6-phosphate [RHEA:17053]
  Location: Cytoplasm
  Function: Transaldolase involved in the non-oxidative phase in the pentose phosphate pathway. Catalyzes the reversible conversion of sedoheptulose-7-phosphate and D-glyceraldehyde 3-phosphate into erythrose-4-phosphate and beta-D-fructose 6-phosphate. Transaldolase is important for the balance of metabolites in the pentose-phosphate pathway.
  Evidence for the pathway: by sequence model
